# Epilepsy
Organism: Homo sapiens
Source: UniProt keyword, keyword

Members (315):
- AARS1, ABCA2, ACTL6B, ADAM22, ADRA2B, ADSL, AFG2A, AFG2B, AGO1, ALDH7A1, ALG13, ALG14, AP2M1, AP3B2, ARFGEF1, ARHGEF9, ARV1, ARX, ASAH1, ATIC, ATN1, ATP1A1, ATP1A2, ATP1A3, ATP2A2, ATP6AP2, ATP6V0A1, ATP6V0C, ATP6V1A, BCKDK, BRAT1, CACNA1A, CACNA1B, CACNA1C, CACNA1D, CACNA1E, CACNA1H, CACNA2D1, CACNA2D2, CACNB4, CAD, CASR, CCDC88A, CDK19, CDKL5, CELF2, CERS1, CHD2, CHD5, CHKA
- CHRNA2, CHRNA4, CHRNB2, CILK1, CLCN2, CLCN3, CLN5, CLN8, CLPB, CNNM2, CNPY3, CNTN2, CNTNAP2, CPA6, CPLX1, CPSF3, CRELD1, CSNK2B, CSTB, CUL3, CUX2, CYFIP2, DALRD3, DCX, DEAF1, DENND5A, DEPDC5, DHDDS, DIAPH1, DLL1, DMXL2, DNM1, DOCK7, EEF1A2, EFHC1, EIF2S3, EML1, EPM2A, EXOC7, EXOC8, EXT2, FAR1, FBXO28, FGF12, FGF13, FLVCR1, FRRS1L, FZR1, GABBR2, GABRA1
- GABRA2, GABRA3, GABRA5, GABRB1, GABRB2, GABRB3, GABRD, GABRG2, GAD1, GAL, GLS, GLUL, GNAI1, GNAO1, GON7, GOSR2, GOT2, GRIA2, GRIK2, GRIN1, GRIN2A, GRIN2B, GRIN2D, GRM7, GUF1, HCN1, HCN2, HCN4, HDAC4, HID1, HNRNPU, HTRA2, IER3IP1, IRF2BPL, ITPA, KCNA2, KCNB1, KCNC1, KCNC2, KCND2, KCNH1, KCNH5, KCNJ10, KCNK4, KCNMA1, KCNQ2, KCNQ3, KCNT1, KCNT2, KCTD7
- KIF5A, LAGE3, LGI1, LMNB2, LNPK, MAPK10, MARCHF6, MAST3, MDH1, MDH2, MED11, MEF2C, MT-ND1, MTHFS, MTOR, NACC1, NAGA, NAPB, NARS1, NBEA, NCDN, NECAP1, NEUROD2, NHLRC1, NPRL2, NPRL3, NRROS, NSF, NSRP1, NTRK2, NUP107, NUP133, OSGEP, OTUD6B, OXR1, P4HTM, PACS2, PAK1, PARS2, PCDH12, PCDH19, PHACTR1, PHF21A, PHF6, PI4K2A, PIGA, PIGB, PIGF, PIGH, PIGK
- PIGN, PIGP, PIGQ, PIGS, PIGT, PIGU, PLCB1, PLPBP, PNKP, PNPO, POLG, PPFIBP1, PPP3CA, PRDM8, PRICKLE1, PRICKLE2, PRRT2, PTPN23, PUM1, QARS1, RAPGEF2, RBMX, RELN, RHOBTB2, RNF13, RNF2, ROGDI, RORA, RORB, RTN4IP1, SAMD12, SARS1, SCAF4, SCARB2, SCN1A, SCN1B, SCN2A, SCN3A, SCN8A, SCN9A, SEMA6B, SEPSECS, SETD1A, SETD1B, SIK1, SLC12A5, SLC13A5, SLC1A2, SLC1A4, SLC25A22
- SLC2A1, SLC31A1, SLC32A1, SLC35A2, SLC35A3, SLC38A3, SLC45A1, SLC6A1, SLC7A6OS, SLC9A6, SMC1A, SNF8, SNIP1, SPTAN1, SRPX2, ST3GAL3, ST3GAL5, STX1B, STXBP1, SUOX, SV2A, SYN1, SYNJ1, SZT2, TBC1D24, TCF4, TCP1, THAP11, TIAM1, TIMM50, TMEM222, TNRC6A, TP53RK, TPP1, TPRKB, TRAK1, TRAPPC10, TRAPPC2L, TRAPPC6B, TRPM3, TSC1, TSC2, TUBGCP2, UBA5, UFSP2, UGDH, UGP2, USP25, USP7, VARS1
- VPS13A, VPS50, VPS53, WASF1, WDR4, WDR45B, WDR73, WWOX, YEATS2, YIPF5, YRDC, YWHAG, ZEB2, ZNF526, ZNHIT3